Pathway figure: HIF1Alpha-PFKFB3 Pathway in Diabetic Retinopathy
Paper: The Role of HIF1α-PFKFB3 Pathway in Diabetic Retinopathy. Jie Min, et al. J Clin Endocrinol Metab. 2021 Sep;106(9):2505-2519. PMC8372643, F3
Automatic matches of the figure's words to Homo sapiens gene names (unchecked): PFKFB3, F2, APC, CDH1
Automatic matches of the figure's words to Mus musculus gene names (unchecked): Hif1a, Pfkfb3, F2, Apc, Cdh1

Caption: HIF1α-PFKFB3 signaling in neurodegeneration. Oxidative stress and extracellular glutamate (yellow dots) accumulation are 2 critical mechanisms underlying neurodegeneration in diabetic retinopathy (DR). Under physiological conditions, glucose metabolism in neurons is directed to the pentose phosphate pathway (PPP) to maintain their antioxidant status. This process is accomplished by high APC/C-Cdh1 activity in neurons, in which ubiquitinated PFKFB3 is continuously degraded and its biologic mediator F2,6P2 is suppressed. During stress in DR, PFKFB3 is activated by HIF1α leading to reduced PPP. Besides, NMDAR overstimulated by extracellular glutamate accumulation inhibits APC/C-Cdh1 and upregulates PFKFB3; the latter enhances glycolytic flux, which is detrimental to neurons, thus corroborating neurodegeneration. In addition to neurons, hyperactivated astrocytes (gliosis) overexpress various proinflammatory cytokines and chemokines (blue dots), thus compromising the integrity of the blood-retinal barrier and promoting neurodegeneration. Abbreviations: APC/C-Cdh1, anaphase-promoting complex/cyclosome; F6P, fructose-6-phosphate; F1,6P2, fructose-1,6-bisphosphate; F2,6P2, fructose-2,6-biphosphate 2; FBPase1, fructose-1,6-biphosphatase 1; G6P, glucose-6-phosphate; HIF1, hypoxia-inducible factor 1α transcription complex; HRE, hypoxia response element; NMDAR, N-methyl-D-aspartate receptor; PPP, pentose phosphate pathway; ROS, reactive oxygen species.
